Pathway figure: Putative galanin-mediated neuronal pro- and antinociceptive mechanisms in the dorsal horn of the spinal cord
Paper: Peripheral Galanin Receptor 2 as a Target for the Modulation of Pain. Richard P. Hulse, et al. Pain Res Treat. 2012;2012:545386. PMC3270467, Figure 1
Possible Homo sapiens genes, matched automatically to the figure's text: GALR2, TRPV1, GAL, GALR1

Caption: Putative galanin-mediated neuronal pro- and antinociceptive mechanisms in the dorsal horn of the spinal cord. (a) In the naïve animal, GalR1 and GalR2 are expressed on the central terminals of a large proportion of small diameter TRPV1 expressing C fibres. Galanin itself is expressed at very low levels in a small number of neurons. Peripheral activation of nociceptive C fibre afferents leads to neurotransmitter release (e.g., glutamate) at the first synapse in the superficial dorsal horn in the spinal cord, including galanin release (filled circles) []. In the uninjured state, galanin release is low at this synapse. Evoked galanin release or exogenous galanin is postulated to activate presynaptic GalR2 (solid arrow). This stimulates signalling through G q in the central terminals, which then regulates both the sensitisation and expression of TRPV1 and hence afferent sensitivity [, ]. In addition, G q acts on P/Q type calcium channels [], which would serve to enhance neurotransmitter release (e.g., glutamate, open circles), enhancing excitation of postsynaptic neurons. Postsynaptic neurons express both GalR1 and GalR2. GalR1 is expressed on both excitatory (glutamatergic) and inhibitory (GABA- and glycinergic) postsynaptic neurons, and activation reduces excitability of these neurons through actions on potassium channels (checkered boxes). Postsynaptic GalR2 activation is postulated to result in the low concentration pronociceptive effects of galanin []. The net effect of the activation of GalR1 and GalR2 on spinal nociceptive processing will differ depending on the degree of presynaptic activation and whether excitatory or inhibitory postsynaptic neurons are affected. GalR1 is also expressed on DRG neurons, but whether presynaptic effects of galanin are also mediated through GalR1 is not yet known as there is no evidence that these receptors are functional. Dashed lines indicate minimal effects on the pathways shown. (b) After nerve injury, galanin levels are massively upregulated in DRG neurons. Up to 50% of neurons now express galanin and to a much higher level, resulting in a 120-fold increase in DRG galanin expression. There is also a small increase in galanin expression in the dorsal horn, [] where galanin is largely found in inhibitory neurons [, ]. Spontaneous firing increases in primary afferents, and galanin release into the dorsal horn is increased after both nerve injury [] and nociceptor stimulation []. Spinal GalR levels are only minimally altered under these conditions. Increased galanin release into the dorsal horn would increase basal activation of presynaptic GalR2, which under high galanin concentrations couples to G i/o. TRPV1 sensitisation is therefore reduced. G i/o coupling also stops the activation of calcium channels thereby greatly reducing glutamate release and hence nociceptive input to the dorsal horn []. In addition, galanin exerts greater postsynaptic effects, effectively reducing central sensitisation [, , ]. In nerve injury, therefore, increased endogenous or exogenous galanin enhances these actions and results in antinociception. (c) (Inset) A schematic representation of the galanin concentration-dependent system. Pronociceptive actions are exerted by low-concentration galanin when GalR2 couples to G q. This then activates the protein kinase C-phospholipase C pathway to lead to enhanced nociceptor excitability and behavioural hypersensitivity. When galanin concentrations are higher, for example, after nerve injury, GalR2 couples to G i, reducing nociceptor excitability through inhibition of peripheral sensitisation.
